MNXR174011: methylene-fatty-acyl-phospholipid synthase

Reaction: S-adenosyl-L-homocysteine (MNXM1102167) + a [phospholipid] methylene fatty acid (MNXM16897) = S-adenosyl-L-methionine (MNXM1363767) + a 1-acyl-2-(9Z)-enoyl-sn-glycero-3-phospholipid (MNXM727651)
Not balanced or not checked.
Compounds:
- S-adenosyl-L-homocysteine (MNXM1102167; chebi:57856), C14H20N6O5S, charge 0, SMILES NC1=NC=NC2=C1N=CN2[C@@H]1O[C@H](CSCC[C@H]([NH3+])C(=O)[O-])[C@@H](O)[C@H]1O
- a [phospholipid] methylene fatty acid (MNXM16897; metacycM:CPD-8190), C13H23O*, charge 0, SMILES [*]C(=O)CCCCCCCCC(=C)CC
- S-adenosyl-L-methionine (MNXM1363767; chebi:59789), C15H23N6O5S, charge 1, SMILES C[S+](CC[C@H]([NH3+])C(=O)[O-])C[C@H]1O[C@@H](N2C=NC3=C2N=CN=C3N)[C@H](O)[C@@H]1O
- a 1-acyl-2-(9Z)-enoyl-sn-glycero-3-phospholipid (MNXM727651; chebi:76593), C14H21O8P*3, charge -1, SMILES [*]/C=C\CCCCCCCC(=O)O[C@H](COC([*])=O)COP(=O)([O-])O[*]
EC numbers: 2.1.1.16 (methylene-fatty-acyl-phospholipid synthase)

The same reaction in each source database:
- ModelSEED rxn17416 (methylene-fatty-acyl-phospholipid synthase; 2.1.1.16-RXN.c; S-adenosyl-L-methionine:unsaturated-phospholipid methyltransferase (methenylating); unsaturated-phospholipid methyltransferase): S-Adenosyl-L-methionine + Phospholipid-Olefinic-Fatty-Acids = S-Adenosyl-homocysteine + H+ + CPD-8190
